Reactions and enzymes of one metabolic pathway
1. propan-2-ol + NADP+ = acetone + NADPH + H+
   enzyme: alcohol dehydrogenase (EC 1.1.1.1) [Homo sapiens ADH1A, ADH1B, ADH1C, ADH6, ADH7, ADH5; Mus musculus Adh1, Adh7, Adh5; Saccharomyces cerevisiae S288C ADH1, ADH2, ADH3, ADH4, ADH5, SFA1; Escherichia coli K-12 yiaY, adhE, adhP, eutG, frmA; Arabidopsis thaliana ADH1, At1g22430, At1g22440, At1g32780, At1g64710, At4g22110, At5g24760, At5g42250, ADH2]; glycerol 2-dehydrogenase (NADP+) (EC 1.1.1.156) [Saccharomyces cerevisiae S288C GCY1]; carbonyl reductase (NADPH) (EC 1.1.1.184) [Homo sapiens CBR1, CBR3, DHRS4; Mus musculus Cbr1, Cbr2, Cbr3, Dhrs4]; alcohol dehydrogenase (NADP+) (EC 1.1.1.2) [Homo sapiens AKR1A1, AKR7A3; Mus musculus Akr1a1; Saccharomyces cerevisiae S288C ADH6, ADH7, YPR1; Escherichia coli K-12 ahr, dkgA, dkgB, gpr, yahK, yeaE, yqhD]; (R,R)-butanediol dehydrogenase (EC 1.1.1.4) [Homo sapiens SORD; Saccharomyces cerevisiae S288C BDH1; Bacillus subtilis subsp. subtilis str. 168 bdhA]; alcohol dehydrogenase [NAD(P)+] (EC 1.1.1.71) [Homo sapiens CBR1; Mus musculus Cbr1]; isopropanol dehydrogenase (NADP+) (EC 1.1.1.80); (R)-specific secondary alcohol dehydrogenase (NADH) (EC 1.1.1.B4)
   note: natural substrates
   ids: KEGG R01550; MetaCyc ISOPROPANOL-DEHYDROGENASE-NADP+-RXN; SABIO-RK 1709; BRENDA BR29340
2. acetoacetate = acetone + CO2
   enzyme: acetoacetate decarboxylase (EC 4.1.1.4); 2-oxopropyl-CoM reductase (carboxylating) (EC 1.8.1.5)
   note: natural substrates
   ids: KEGG R01366; MetaCyc ACETOACETATE-DECARBOXYLASE-RXN; SABIO-RK 1568; BRENDA BR299
3. (S)-1,2-propanediol + NAD+ = hydroxyacetone + NADH
   enzyme: no enzyme assigned; galactitol 2-dehydrogenase (L-tagatose-forming) (EC 1.1.1.406); glycerol dehydrogenase (EC 1.1.1.6) [Escherichia coli K-12 gldA]
   note: natural substrates
   ids: MetaCyc RXN-8632; BRENDA BS371404
4. acetone + reduced [NADPH-hemoprotein reductase] + dioxygen = hydroxyacetone + oxidized [NADPH-hemoprotein reductase] + H2O
   enzyme: unspecific monooxygenase (EC 1.14.14.1) [Homo sapiens CYP1A1, CYP1A2, CYP1B1, CYP26C1, CYP2A7, CYP2A13, CYP2C8, CYP2C9, CYP2C18, CYP2C19, CYP2D7, CYP2E1; Mus musculus Cyp1a1, Cyp1a2, Cyp1b1, Cyp2c37, Cyp2c38, Cyp2c39, Cyp2c54, Cyp2c55, Cyp26c1, Cyp2a4, Cyp2a5, Cyp2a12; Arabidopsis thaliana CYP86A2, CYP86A4, CYP86A7, CYP86A8; Bacillus subtilis subsp. subtilis str. 168 cypB, cypD]
   note: natural substrates, generic, protein
   ids: MetaCyc RXN-8630
Gene names in square brackets are Swiss-Prot proteins with that EC number.

Pathway: acetone degradation III (to propane-1,2-diol) (MetaCyc pathway; reactions matched in BKMS-react)